2-oxoglutarate decarboxylation to succinyl-CoA

Organisms with evidence: Arabidopsis thaliana
Source: PlantCyc 17.0

Identifier: PWY-5084
Pathway class: Respiration
References: PMID 9655933

Summary:
General Information: 2-oxo acid dehydrogenase complexes convert 2-oxo acids to the corresponding acyl-CoA derivatives and produce NADH and CO2 in an irreversible reaction. Five members of this family are known at present, including the pyruvate decarboxylase complex (PDHC, see pyruvate decarboxylation to acetyl CoA), the α-ketoglutarate dehydrogenase complex (OGDHC; this pathway) and the glycine decarboxylase complex (GDHC; see photorespiration). They all function at strategic points in (usually aerobic) catabolic pathways and are subject to stringent control [PMID 9655933]. With the exception of GDHC, the 2-oxo acid dehydrogenase complexes share a common structure. They consist of three main components, namely a 2-oxo acid dehydrogenase (E1), a dihydrolipoamide acyltransferase (E2), and dihydrolipoamide dehydrogenase (E3). In mitochondria, the E1 component is a heterodimer composed of two subunits. E1, which contains a thiamin diphosphate cofactor, catalyzes the binding of the 2-oxo acid to the lipoyl group of E2, which then transfers an acyl group (the nature of the acyl group depends on the particular enzyme) to coenzyme A, forming an acyl-CoA, while reducing the lipoyl group to dihydrolipoyl. E3 then transfers the protons to NAD+, forming NADH and restoring the dihydrolipoyllysine group back to lipoyllysine. The pathway illustrated here presents the reactions catalyzed by the α-ketoglutarate dehydrogenase complex, a key enzyme of the TCA cycle II (plants and fungi). These reactions are summarized by the general reaction 2-oxoglutarate + coenzyme A + NAD+ → succinyl-CoA + CO2 + NADH.

Reaction steps:
1. 2-oxoglutarate + a [2-oxoglutarate dehydrogenase E2 protein] N6-lipoyl-L-lysine + H+ => a [2-oxoglutarate dehydrogenase E2 protein] N6-S-succinyldihydrolipoyl-L-lysine + CO2 (EC 1.2.4.2; 2OXOGLUTDECARB-RXN)
   no enzyme is linked to this step in the database
   follows step 3
2. coenzyme A + a [2-oxoglutarate dehydrogenase E2 protein] N6-S-succinyldihydrolipoyl-L-lysine => succinyl-CoA + a [2-oxoglutarate dehydrogenase E2 protein] N6-dihydrolipoyl-L-lysine (EC 2.3.1.61; RXN0-1147)
   no enzyme is linked to this step in the database
3. a [2-oxoglutarate dehydrogenase E2 protein] N6-dihydrolipoyl-L-lysine + NAD+ => a [2-oxoglutarate dehydrogenase E2 protein] N6-lipoyl-L-lysine + NADH + H+ (EC 1.8.1.4; RXN-7716)
   no enzyme is linked to this step in the database
